NECAB2
Organism: Homo sapiens
Identifier: Q7Z6G3
Protein name: N-terminal EF-hand calcium-binding protein 2

Regulation collected from pathway and interaction resources:
1. NEK6 (Serine/threonine-protein kinase Nek6) acts on NECAB2 [HPRD, HuRI, PhosphoPoint, SPIKE; PMID 16189514, 16713569]
2. Transcription factors without a cited paper, each regulates transcription of NECAB2: PAX6 [TFe, DoRothEA confidence A]
3. Binding partners, no direction known: ADORA2A [HINT, IntAct, Lit-BM-17; PMID 17689978, 19694902]; AIRIM [HuRI, IntAct; PMID 25416956, 32296183]; BEX3 [HuRI, IntAct; PMID 25416956, 32296183]; BYSL [HuRI, InnateDB, IntAct; PMID 25416956, 32296183]; CAPN3 [HPRD, SPIKE; PMID 16189514, 16713569]; CCDC33 [HPRD, SPIKE; PMID 16189514]; CCNK [HPRD, SPIKE; PMID 16189514, 16713569]; CENPO [HPRD, SPIKE; PMID 16189514]; DAXX [HuRI, IntAct; PMID 25416956, 32296183]; DFFA [HPRD, SPIKE; PMID 16189514, 16713569]; DGCR6L [HPRD, HuRI, SPIKE; PMID 16189514, 16713569]; FXR2 [HPRD, SPIKE; PMID 16189514, 16713569]; GTPBP10 [HPRD, SPIKE; PMID 16189514]; KANSL1 [HPRD, SPIKE; PMID 16189514]; KLC4 [HuRI, IntAct; PMID 25416956, 32296183]; LNX1 [HPRD, HuRI, IntAct, SPIKE; PMID 16189514, 25416956, 32296183, 16713569]; NECAB1 [HINT, HuRI; PMID 33961781]; NECAB2 [HPRD, HuRI, InnateDB, IntAct; PMID 16189514, 25416956, 27107012, 32296183]; NOC4L [HPRD, SPIKE; PMID 16189514]; NTAQ1 [HPRD, HuRI, IntAct, SPIKE; PMID 16189514, 25416956, 27107012, 32296183]; PCM1 [HINT, IntAct; PMID 33961781, 27107012, 32296183]; PSMA1 [HPRD, SPIKE; PMID 16189514, 16713569]; RCOR3 [HPRD, HuRI, SPIKE; PMID 16189514, 16713569]; RUNX1T1 [HPRD, HuRI, SPIKE; PMID 16189514, 16713569]; SH2D4A [HuRI, IntAct; PMID 25416956, 32296183]; SSC5D [HuRI, IntAct; PMID 25416956, 32296183]; TEX11 [HPRD, HuRI, SPIKE; PMID 16189514, 16713569]; USP7 [HPRD, SPIKE; PMID 16713569]; VTA1 [HPRD, SPIKE; PMID 16189514, 16713569]

Intercellular roles and location: intracellular, plasma membrane